Decreased Pattern Recognition Receptor Signaling, Interferon-Signature, and Bactericidal/Permeability-Increasing Protein Gene Expression in Cord Blood of Term Low Birth Weight Human Newborns
Decreased Pattern Recognition Receptor Signaling, Interferon-Signature, and Bactericidal/Permeability-Increasing Protein Gene Expression in Cord Blood of Term Low Birth Weight Human Newborns. Vikas Vikram Singh, et al. PLoS One. 2013;8(4):e62845. PMC3633842, F5

The shapes legend classifies the proteins found as cytokines/growth factors, transcriptional regulators, enzymes and other groups. The pathway legend identifies genes that were present in the listed pathways that were down-regulated in the LBW newborns. The connecting lines indicate direct interactions among the products of these genes.

Text mining of the figure suggests these Homo sapiens genes: TNFSF10, OAS3, OASL, HERC5, IFIT3, GBP3, OAS2, RSAD2, IFIT2, IFIT1, IRF7, STAT1, STAT2, ADAR, MX1, IFIH1
Text mining of the figure suggests these Mus musculus genes: Tnfsf10, Oas3, Ifit3, Gbp3, Oas2, Rsad2, Ifit2, Ifit1, Irf7, Stat1, Stat2, Adar, Mx1, Ifih1
